Organism: Enterobacter sp. (strain 638)

Sub-pathway: D-glycero-alpha-D-manno-heptose 7-phosphate and D-glycero-beta-D-manno-heptose 7-phosphate from sedoheptulose 7-phosphate
Step 1 of 1: Phosphoheptose isomerase, gene gmhA (Ent638_0759), UniProt A4W6W5, EC 5.3.1.28
  2 D-sedoheptulose 7-phosphate = D-glycero-alpha-D-manno-heptose 7-phosphate + D-glycero-beta-D-manno-heptose 7-phosphate [RHEA:27489]
  Cofactors: Zn(2+)
  Location: Cytoplasm
  Function: Catalyzes the isomerization of sedoheptulose 7-phosphate in D-glycero-D-manno-heptose 7-phosphate.
  Evidence for the pathway: by sequence model

Pathway: D-glycero-D-manno-heptose 7-phosphate biosynthesis (carbohydrate biosynthesis) in Enterobacter sp. (strain 638).
